CCL20 (chemokine (C-C motif) ligand 20)
Signalling relations curated in SPIKE. Organism: Homo sapiens.

Upstream: FOXL2 activates (+) CCL20 by transcription regulation [Batista 2007, PMID 17360647]
Upstream: NFkB activates (+) CCL20 by transcription regulation [Kwon JH 2003, PMID 12414801]
Interacts with: RALBP1 (IP) [PMID 17703191]; TRAF6 (IP) [PMID 18239685]